Biosynthesis of pacifibactin in Alcanivorax pacificus W11-5

Organism: Alcanivorax pacificus W11-5 (NCBI taxon 391936)
Biosynthetic class: NRPS, Type I; PKS
Locus: CP004387.1, positions 1155682-1214287
Annotation: completeness unknown, quality questionable.

Compounds
pacifibactin: SMILES CC(C(CC(=O)N[C@@H]([C@@H](C(=O)O)O)C(=O)N[C@H](CCCCN=C(N)N)C(=O)N[C@H]([C@H](C(=O)O)O)C(=O)N[C@@H](CO)C(=O)N[C@@H](CCCN(C(=O)C)O)C(=O)N[C@@H]1CCCN(C1=O)O)O)N; database ids npatlas:NPA025052

Genes, in cluster order
S7S_05275 (AJD47475.1; 170 aa, + strand): extracytoplasmic-function sigma-70 factor. predicted role: regulatory
S7S_05280 (AJD47476.1; 74 aa, + strand): hypothetical protein
S7S_05285 (AJD47477.1; 75 aa, + strand): MbtH-like protein. predicted role: biosynthetic, additional
S7S_05290 (AJD47478.1; 250 aa, + strand): thioesterase domain-containing protein. predicted role: biosynthetic, additional; domain order Thioesterase
S7S_05295 (AJD47479.1; 218 aa, + strand): 4'-phosphopantetheinyl transferase. predicted role: biosynthetic, additional; domain order ACPS
S7S_05300 (AJD47480.1; 323 aa, + strand): taurine catabolism dioxygenase TauD, TfdA family protein 2. predicted role: biosynthetic; domain order TauD
S7S_05305 (AJD47481.1; 1081 aa, + strand): amino acid adenylation domain-containing protein. predicted role: biosynthetic; domain order Condensation_LCL - AMP-binding - PCP
S7S_05310 (AJD47482.1; 2214 aa, + strand): erythronolide synthase. predicted role: biosynthetic; domain order PKS_KS(Hybrid-KS) - PKS_AT - PKS_DHt - PKS_KR - PCP - Condensation_LCL - TauD
S7S_05315 (AJD47483.1; 1038 aa, + strand): amino acid adenylation domain-containing protein. predicted role: biosynthetic; domain order Condensation_LCL - AMP-binding - PCP
S7S_05320 (AJD47484.1; 3975 aa, + strand): protein PvdD. predicted role: biosynthetic; domain order Condensation_LCL - AMP-binding - PCP - Epimerization - TIGR01720 - Condensation_DCL - AMP-binding - PCP - Epimerization - TIGR01720 - Condensation_DCL - AMP-binding - PCP
S7S_05325 (AJD47485.1; 2582 aa, + strand): PpsD. predicted role: biosynthetic; domain order Condensation_LCL - AMP-binding - PCP - Condensation_DCL - AMP-binding - PCP - Epimerization - TIGR01720
S7S_05330 (AJD47486.1; 344 aa, - strand): hypothetical protein. predicted role: biosynthetic, additional; domain order PKS_ER
S7S_05335 (AJD47487.1; 656 aa, - strand): AMP-binding domain protein. predicted role: biosynthetic, additional; domain order AMP-binding
S7S_05340 (AJD47488.1; 319 aa, - strand): fumarylacetoacetate hydrolase
S7S_05345 (AJD47489.1; 357 aa, - strand): glyoxalase
S7S_05350 (AJD47490.1; 325 aa, - strand): phytanoyl-CoA dioxygenase (PhyH) family protein. predicted role: biosynthetic, additional; domains PhyH
S7S_05355 (AJD47491.1; 526 aa, + strand): monooxygenase FAD-binding protein. predicted role: biosynthetic, additional
S7S_05360 (AJD47492.1; 212 aa, + strand): TetR family transcriptional regulator. predicted role: regulatory
S7S_05365 (AJD47493.1; 187 aa, - strand): TetR family transcriptional regulator. predicted role: regulatory
S7S_05370 (AJD47494.1; 305 aa, + strand): hydrolase, alpha/beta fold family, putative. predicted role: biosynthetic, additional; domains PF00561, Abhydrolase_6, Peptidase_S9
S7S_05375 (AJD47495.1; 94 aa, + strand): hypothetical protein
S7S_05380 (AJD47496.1; 370 aa, + strand): oxidoreductase FAD-binding domain-containing protein. predicted role: other
S7S_05385 (AJD47497.1; 395 aa, + strand): fatty acid desaturase domain-containing protein
S7S_05390 (AJD47498.1; 309 aa, - strand): lipolytic protein. predicted role: biosynthetic, additional
S7S_05395 (AJD47499.1; 717 aa, - strand): TonB-dependent siderophore receptor. predicted role: transport
S7S_05400 (AJD47500.1; 436 aa, - strand): L-lysine 6-monooxygenase. predicted role: biosynthetic; domains Orn_monoox
S7S_05405 (AJD47501.1; 366 aa, - strand): hypothetical protein. predicted role: biosynthetic, additional
S7S_05410 (AJD47502.1; 249 aa, - strand): FhuF/siderophore biosynthesis protein
S7S_05415 (AJD47503.1; 544 aa, + strand): pyoverdine synthetase E, pdvE. predicted role: transport

References: PMID 23209202, doi:10.1128/JB.01845-12